# LPD1, dihydrolipoyl dehydrogenase (Saccharomyces cerevisiae S288c)

Lipid-related gene in the LIPID MAPS Proteome Database (LMP007129). Gene ID 850527. UniProt P09624.

Synonyms: HPD1
Alternate names: dihydrolipoyl dehydrogenase
EC Number: 1.8.1.4
Catalytic Activity: Protein N(6)-(dihydrolipoyl)lysine + NAD(+) = protein N(6)-(lipoyl)lysine + NADH.
Cofactor: Name=FAD; Xref=ChEBI:CHEBI:57692; Evidence={ECO:0000250}; Note=Binds 1 FAD per subunit. {ECO:0000250};
Function: Lipoamide dehydrogenase is a component of the alpha- ketoacid dehydrogenase complexes. This includes the pyruvate dehydrogenase complex, which catalyzes the overall conversion of pyruvate to acetyl-CoA and CO(2). Acts also as component of the glycine cleavage system (glycine decarboxylase complex), which catalyzes the degradation of glycine.
Similarity: Belongs to the class-I pyridine nucleotide-disulfide oxidoreductase family. {ECO:0000305}.
Subcellular Location: Mitochondrion matrix.
Subunit: LPD1 is a homodimer. Eukaryotic pyruvate dehydrogenase (PDH) complexes are organized as a core consisting of the oligomeric dihydrolipoamide acetyl-transferase (E2), around which are arranged multiple copies of pyruvate dehydrogenase (E1), dihydrolipoamide dehydrogenase (E3) and protein X (E3BP) bound by non-covalent bonds. LPD1 is a component of the glycine decarboxylase complex (GDC), which is composed of four proteins: P, T, L and H. {ECO:0000269 PubMed:7498764, ECO:0000269 PubMed:9538259, ECO:0000269 Ref.9}.
KEGG pathways: Citrate cycle (TCA cycle); Glycine, serine and threonine metabolism; Glycolysis / Gluconeogenesis
GO function: dihydrolipoyl dehydrogenase activity (IDA); flavin adenine dinucleotide binding (IEA); glycine dehydrogenase (decarboxylating) activity (IMP); oxoglutarate dehydrogenase (succinyl-transferring) activity (IMP); pyruvate dehydrogenase activity (IMP)
GO process: 2-oxoglutarate metabolic process (IMP); cell redox homeostasis (IEA); glycine catabolic process (IMP); hydrogen peroxide metabolic process (IMP); isoleucine catabolic process (IMP); leucine catabolic process (IMP); L-serine biosynthetic process (IMP); pyruvate metabolic process (IMP); valine catabolic process (IMP)
GO component: glycine cleavage complex (IMP); mitochondrial nucleoid (IDA); mitochondrial oxoglutarate dehydrogenase complex (IDA); mitochondrial pyruvate dehydrogenase complex (IDA)
Domains: Dihydrolipoamide dehydrogenase; FAD-dependent pyridine nucleotide-disulphide oxidoreductase; FAD/NAD-linked reductase, dimerisation domain; Pyridine nucleotide-disulphide oxidoreductase, FAD/NAD(P)-binding domain; Pyridine nucleotide-disulphide oxidoreductase, NAD-binding domain; Pyridine nucleotide-disulphide oxidoreductase, class I, active site; Pyridine nucleotide-disulphide oxidoreductase, dimerisation domain